NADK2
Organism: Homo sapiens
Identifier: Q4G0N4
Protein name: NAD kinase 2, mitochondrial

Regulation collected from pathway and interaction resources:
- FOXP3 (Forkhead box protein P3) regulates transcription of NADK2 [HTRIdb; PMID 20554955]

Intercellular roles and location: intracellular